AMP biosynthesis via de novo pathway in Drosophila virilis (Fruit fly)

Class: Purine metabolism

Sub-pathway: AMP from IMP
Step 1 of 2: Adenylosuccinate synthetase, gene GJ24271, UniProt B4LWK0, EC 6.3.4.4
  IMP + L-aspartate + GTP = N(6)-(1,2-dicarboxyethyl)-AMP + GDP + phosphate + 2 H(+) [RHEA:15753]
  Cofactors: Mg(2+)
  Location: Cytoplasm
  Evidence for the pathway: by sequence model
